RHEA:64908: CTP + 2 H2O = CMP + 2 phosphate + 2 H(+)

Left side:
- CTP [CTP(4−)]: CHEBI:37563; formula C9H12N3O14P3, charge -4; SMILES Nc1ccn([C@@H]2O[C@H](COP(=O)([O-])OP(=O)([O-])OP(=O)([O-])[O-])[C@@H](O)[C@H]2O)c(=O)n1
- 2 x H2O [water]: CHEBI:15377; formula H2O, charge 0; SMILES O
Right side:
- CMP [cytidine 5'-monophosphate(2−)]: CHEBI:60377; formula C9H12N3O8P, charge -2; SMILES Nc1ccn([C@@H]2O[C@H](COP(=O)([O-])[O-])[C@@H](O)[C@H]2O)c(=O)n1
- 2 x phosphate [hydrogenphosphate]: CHEBI:43474; formula HO4P, charge -2; SMILES O=P([O-])([O-])O
- 2 x H(+) [hydron]: CHEBI:15378; formula H, charge 1; SMILES [H+]
Reaction SMILES (left to right): NC1=NC(=O)N([C@@H]2O[C@H](COP(=O)([O-])OP(=O)([O-])OP(=O)([O-])[O-])[C@@H](O)[C@H]2O)C=C1.[H]O[H].[H]O[H]>>NC1=NC(=O)N([C@@H]2O[C@H](COP(=O)([O-])[O-])[C@@H](O)[C@H]2O)C=C1.O=P([O-])([O-])O.O=P([O-])([O-])O.[H+].[H+]
Status: approved, chemically balanced.
Gene Ontology function: GO:0004050 apyrase activity
Cross-references: MetaCyc RXN-12200
Comment: Multi-step reaction: RHEA:29387 and RHEA:64880.
Specific form of: a ribonucleoside 5'-triphosphate + 2 H2O = a ribonucleoside 5'-phosphate + 2 phosphate + 2 H(+) (RHEA:36795)

Enzymes curated in Swiss-Prot (10 proteins, 6 organisms):
- Homo sapiens (Human): ENTPD3, Ectonucleoside triphosphate diphosphohydrolase 3 (O75355; physiological direction left-to-right; experimental; PMID:10231536, PMID:11300774); ENTPD1, Ectonucleoside triphosphate diphosphohydrolase 1 (P49961; physiological direction left-to-right; experimental; PMID:8529670, PMID:8626624); ENTPD2, Ectonucleoside triphosphate diphosphohydrolase 2 (Q9Y5L3; physiological direction left-to-right; experimental; PMID:10510450)
- Rattus norvegicus (Rat): Entpd2, Ectonucleoside triphosphate diphosphohydrolase 2 (O35795; physiological direction left-to-right; experimental; PMID:10231370, PMID:15362980); Entpd1, Ectonucleoside triphosphate diphosphohydrolase 1 (P97687; physiological direction left-to-right; by similarity)
- Bos taurus (Bovine): ENTPD1, Ectonucleoside triphosphate diphosphohydrolase 1 (O18956; physiological direction left-to-right; by similarity)
- Gallus gallus (Chicken): ENTPD2, Ectonucleoside triphosphate diphosphohydrolase 2 (P79784; physiological direction left-to-right; by similarity)
- Mus musculus (Mouse): Entpd2, Ectonucleoside triphosphate diphosphohydrolase 2 (O55026; physiological direction left-to-right; by similarity); Entpd1, Ectonucleoside triphosphate diphosphohydrolase 1 (P55772; physiological direction left-to-right; by similarity)
- Sus scrofa (Pig): ENTPD1, Ectonucleoside triphosphate diphosphohydrolase 1 (Q9MYU4; physiological direction left-to-right; by similarity)

Literature: PMID:15576788, PMID:8529670
